The Putative SdpAB Peptide Antibiotic-like Killing Factor Exporter (SdpAB) Family (TC 9.A.31)
============================================================

Transporter Classification Database family. Class 9: Incompletely Characterized Transport Systems; subclass 9.A: Recognized transporters of unknown biochemical mechanism. 5 transport systems.

9.A.31.1.1  The putative peptide antibiotic-like killing factor (SdpC) exporter, SdpAB. However, Pérez Morales et al. 2013 concluded that SdpAB are not required for secretion, translation, or stability of SdpC, and that they may participate in a posttranslation step in the production of SDP. The mature form of the SDP toxin contains a disulfide bond. Their data indicate that while the disulfide bond does increase activity of SDP, it is not essential for SDP activity, and that the disulfide bond is formed independently of SdpAB. Thus, SDP production is a multistep process in which SdpAB are required for SDP production, likely by controlling, directly or indirectly, cleavage of SDP from the pro-SdpC precursor (Pérez Morales et al. 2013).
Example: SdpAB of Bacillus subtilis SdpA (YvaW) (CAB15380) SdpB (YvaX) (CAB15381) [Bacteria]
Proteins: sdpB (O34616) - Sporulation-delaying protein SdpB - Bacillus subtilis (strain 168) - 6 TMS - Cell membrane / Multi-pass membrane protein; sdpA (O34889) - Sporulation-delaying protein SdpA - Bacillus subtilis (strain 168) - Cell membrane / Multi-pass membrane protein
PMIDs: 9384377, 12817086, 17720793

9.A.31.1.2  YvaB homologue of 436 aas and 10 or 11 TMSs. It is encoded by a gene that is adjacent to one that probably codes for an outer membrane porin with TC# 1.B.89.1.21.
Example: SdpB homologue of Streptomyces coelicolor [Actinobacteria]
Substrates: protein
Protein: Q9XA27 - Putative membrane protein - Streptomyces coelicolor (strain ATCC BAA-471 / A3(2) / M145) - 10 TMS

9.A.31.1.3  Two component uncharacterized homologues of SdpB (YvaX) of 287 aas and 308 aas, respectively, both with 6 TMSs. Their genes are adjacent to each other but transcribed devergently. According to GO, they may be γ-glutamyl carboxylases or peptidyl glutamate carboxylases. Two other such homologues are encoded in the same genome (see 9.A.31.1.5).
Example: SdpB1/2 of Bdellovibrio bacteriovorus SdpB1, 287 aas; 6 TMSs SdpB2, 308 aas; 6 TM
Proteins: Q6MJ49 - Uncharacterized protein - Bdellovibrio bacteriovorus (strain ATCC 15356 / DSM 50701 / NCIB 9529 / HD100) - 6 TMS; Q6MJ48 - Uncharacterized protein - Bdellovibrio bacteriovorus (strain ATCC 15356 / DSM 50701 / NCIB 9529 / HD100) - 6 TMS

9.A.31.1.4  YitOP, a probable two component YIT killer factor (TC# 9.B.139.1.6) export system (Kobayashi and Ikemoto 2019).
Example: YitOP of Bacillus subtilis YitO, 309 aas and 6 TMSs, O06750 YitP, 178 aas and 1 TMS, N-terminal, O06751
Substrates: peptide, protein polypeptide chain
Proteins: yitO (O06750) - Uncharacterized protein YitO - Bacillus subtilis (strain 168) - 6 TMS - Cell membrane / Multi-pass membrane protein; yitP (O06751) - Uncharacterized protein YitP - Bacillus subtilis (strain 168) - 1 TMS - Membrane / Single-pass membrane protein

9.A.31.1.5  Putative transporter consisting of two HTTM domain-containing proteins of 299 aas and 6 TMSs as well as 291 and possibly 7 or 8 TMSs. These two proteins are homologous to each other and the two proteins with TC# 9.A.31.1.2.
Example: Putative two component transporter of Bdellovibrio bacteriovorus
Proteins: BD_RS09015 (Q6MLM8) - HTTM domain-containing protein - Bdellovibrio bacteriovorus (strain ATCC 15356 / DSM 50701 / NCIB 9529 / HD100) - 6 TMS; BD_RS02000 (Q6MQM7) - HTTM domain-containing protein - Bdellovibrio bacteriovorus (strain ATCC 15356 / DSM 50701 / NCIB 9529 / HD100) - 7 TMS